MNXR172022: phosphopyruvate hydratase

Reaction: (2R)-3-phosphoglycerate = phosphoenolpyruvate + H2O
Mass and charge balanced.
EC numbers: 4.2.1.11 (phosphopyruvate hydratase)

The same reaction in each source database:
- SABIO-RK 14111: 3-Phospho-D-glycerate = Phosphoenolpyruvate + H2O
